Glucosylceramidase (GBA, UniProt P04062)

Organism: Homo sapiens
EC: 3.2.1.45

Reactions catalysed
Glucosylceramide (d18:1/18:0) + Water => Ceramide (d18:1/18:0) + D-Glucose